Organism: Caenorhabditis briggsae

Sub-pathway: dopamine from L-tyrosine
Step 1 of 2: Tyrosine 3-monooxygenase, gene cat-2, UniProt A8X3V8, EC 1.14.16.2
  (6R)-L-erythro-5,6,7,8-tetrahydrobiopterin + L-tyrosine + O2 = (4aS,6R)-4a-hydroxy-L-erythro-5,6,7,8-tetrahydrobiopterin + L-dopa [RHEA:18201]
  Cofactors: Fe(2+)
  Regulation: Phosphorylation leads to an increase in the catalytic activity.
  Location: Cytoplasm, perinuclear region. Cell projection, axon
  Function: Involved in the synthesis of catecholamines, such as dopamine. Has a role in serotonin signaling. Required for normal explorative and foraging behavior (By similarity).
  Evidence for the pathway: by similarity

Pathway: dopamine biosynthesis (catecholamine biosynthesis) in Caenorhabditis briggsae.
